Organism: Rattus norvegicus
Source: miRTarBase
Content: experimentally tested microRNA to target interactions; genes are those of the organism named

Repressed targets with strong evidence (1):
- Prkg1 (protein kinase cGMP-dependent 1): Immunocytochemistry, Luciferase reporter assay, qRT-PCR, Western blot; PMID 25447536

microRNA: hsa-miR-20a-5p
